Organism: Chloroflexus aggregans (strain MD-66 / DSM 9485)

Sub-pathway: UMP from uridine
Step 1 of 1: Uridine kinase, gene udk (Cagg_1385), UniProt B8G8N0, EC 2.7.1.48
  uridine + ATP = UMP + ADP + H(+) [RHEA:16825]
  cytidine + ATP = CMP + ADP + H(+) [RHEA:24674]
  Location: Cytoplasm
  Evidence for the pathway: by sequence model

Pathway: UMP biosynthesis via salvage pathway (pyrimidine metabolism) in Chloroflexus aggregans (strain MD-66 / DSM 9485).
